# ZIMMERLI_SAM_NONHOST/UNTREATED-24HPI_UP

Organism: Arabidopsis thaliana
Source: PlantGSEA

Upregulated genes for clones selected by SAM analysis-Nonhost/Untreated-24 hpi (TableS3 PubmedID:15546348)

Genes (30):
AT3G22440, AT5G42050, AT3G17710, AT1G80040, PDIL1-2, NHL3, HSF4, AT1G27350, MPK3, LYM2, AT1G15670, TRX5, AT5G21090, SR1, AT3G51730, PR4, TSB1, CNX1, AT3G28940, PDF1.2, AT5G13030, BIP1, AT2G22690, ACD6, AT1G72910,
BG_PPAP, AUF1, SAR1, CYP83B1, LCR67

Collection: Literature
